Subunit: CD74
Organism: Homo sapiens

Complexes listed under this subunit:
CD74 x3 [PDB; PDB:1iie]
CD74 x2, CTSL x4 [PDB; PDB:1icf]
CD74_CXCR4: CD74, CXCR4 [CellChatDB, Cellinker]
Cd74-Cd44 receptor complex: CD74, CD44 [CellChatDB, Cellinker, Compleat; PMID 18056708]